Feist2007_EcMetabol_flux1 (BioModels MODEL3023609334): Nucleotide Salvage Pathway
Organism: Escherichia coli
131 reactions and 67 genes.

1. 2 3 cyclic nucleotide phosphodiesterase UMP periplasm (23PDE2pp), EC 3.1.4.16
   2 3 Cyclic UMP + H2O -> 3 UMP + H  (periplasm)
   Genes: cpdB [b4213]

2. 3 nucleotidase UMP periplasm (3NTD2pp), EC 3.1.3.6
   3 UMP + H2O -> Phosphate + Uridine  (periplasm)
   Genes: cpdB [b4213]

3. 2 3 cyclic nucleotide phosphodiesterase CMP periplasm (23PDE4pp), EC 3.1.4.16
   2 3 Cyclic CMP + H2O -> 3 cmp + H  (periplasm)
   Genes: cpdB [b4213]

4. 3 nucleotidase CMP periplasm (3NTD4pp), EC 3.1.3.6
   3 cmp + H2O -> Cytidine + Phosphate  (periplasm)
   Genes: cpdB [b4213]

5. 2 3 cyclic nucleotide phosphodiesterase AMP periplasm (23PDE7pp), EC 3.1.4.16
   2 3 Cyclic AMP + H2O -> 3 AMP + H  (periplasm)
   Genes: cpdB [b4213]

6. 3 nucleotidase AMP periplasm (3NTD7pp), EC 3.1.3.6
   3 AMP + H2O -> Adenosine + Phosphate  (periplasm)
   Genes: cpdB [b4213]

7. 2 3 cyclic nucleotide phosphodiesterase GMP periplasm (23PDE9pp), EC 3.1.4.16
   2 3 Cyclic GMP + H2O -> 3 GMP + H  (periplasm)
   Genes: cpdB [b4213]

8. 3 nucleotidase GMP periplasm (3NTD9pp), EC 3.1.3.6
   3 GMP + H2O -> Guanosine + Phosphate  (periplasm)
   Genes: cpdB [b4213]

9. adenylate kinase (ADK1), EC 2.7.4.3
   AMP + ATP <-> 2 ADP  (cytosol)
   Genes: adk [b0474]

10. adentylate kinase GTP (ADK3), EC 2.7.4.10, 2.7.4.4
   AMP + GTP <-> ADP + GDP  (cytosol)
   Genes: adk [b0474]

11. adenylate cyclase (ADNCYC), EC 4.6.1.1
   ATP -> cAMP + Diphosphate  (cytosol)
   Genes: cyaA [b3806]

12. 3 5 cyclic nucleotide phosphodiesterase (PDE1), EC 3.1.4.17
   cAMP + H2O -> AMP + H  (cytosol)
   Genes: dosP [b1489]

13. ADPribose diphosphatase (ADPRDP), EC 3.6.1.13
   ADPribose + H2O -> AMP + 2 H + alpha D Ribose 5 phosphate  (cytosol)
   Genes: nudE [b3397]

14. AMP nucleosidase (AMPN), EC 3.2.2.4
   AMP + H2O -> Adenine + alpha D Ribose 5 phosphate  (cytosol)
   Genes: amn [b1982]

15. adenine deaminase (ADD), EC 3.5.4.2
   Adenine + H + H2O -> Hypoxanthine + Ammonium  (cytosol)
   Genes: adeD [b3665]

16. hypoxanthine dehydrogenase (HXAND), EC 1.17.1.4
   H2O + Hypoxanthine + NAD+ -> H + Nicotinamide adenine dinucleotide reduced + Xanthine  (cytosol)
   Genes: xdhA [b2866] and xdhB [b2867] and xdhC [b2868]

17. purine nucleoside phosphorylase Xanthosine (PUNP7), EC 2.4.2.1
   Phosphate + Xanthosine <-> alpha D Ribose 1 phosphate + Xanthine  (cytosol)
   Genes: xapA [b2407]

18. purine nucleoside phosphorylase Adenosine (PUNP1), EC 2.4.2.1
   Adenosine + Phosphate <-> Adenine + alpha D Ribose 1 phosphate  (cytosol)
   Genes: deoD [b4384]

19. adenine phosphoribosyltransferase (ADPT), EC 2.4.2.7
   Adenine + 5 Phospho alpha D ribose 1 diphosphate -> AMP + Diphosphate  (cytosol)
   Genes: apt [b0469]

20. purine nucleoside phosphorylase Deoxyadenosine (PUNP2), EC 2.4.2.1
   Deoxyadenosine + Phosphate <-> 2 Deoxy D ribose 1 phosphate + Adenine  (cytosol)
   Genes: deoD [b4384]

21. deoxyuridine phosphorylase (DURIPP), EC 2.4.2.1, 2.4.2.2, 2.4.2.3
   Deoxyuridine + Phosphate <-> 2 Deoxy D ribose 1 phosphate + Uracil  (cytosol)
   Genes: deoA [b4382] or deoD [b4384]

22. purine nucleoside phosphorylase Deoxyguanosine (PUNP4), EC 2.4.2.1
   Deoxyguanosine + Phosphate <-> 2 Deoxy D ribose 1 phosphate + Guanine  (cytosol)
   Genes: xapA [b2407] or deoD [b4384]

23. purine nucleoside phosphorylase Deoxyinosine (PUNP6), EC 2.4.2.1
   Deoxyinosine + Phosphate <-> 2 Deoxy D ribose 1 phosphate + Hypoxanthine  (cytosol)
   Genes: xapA [b2407] or deoD [b4384]

24. thymidine phosphorylase (TMDPP), EC 2.4.2.4
   Phosphate + Thymidine <-> 2 Deoxy D ribose 1 phosphate + Thymine  (cytosol)
   Genes: deoA [b4382]

25. hypoxanthine phosphoribosyltransferase Hypoxanthine (HXPRT), EC 2.4.2.8
   Hypoxanthine + 5 Phospho alpha D ribose 1 diphosphate -> IMP + Diphosphate  (cytosol)
   Genes: gpt [b0238] or hpt [b0125]

26. 5 nucleotidase IMP (NTD11), EC 3.1.3.5
   H2O + IMP -> Inosine + Phosphate  (cytosol)
   Genes: umpG [b2744]

27. Inosine hydrolase (INSH), EC 3.2.2.8
   H2O + Inosine -> Hypoxanthine + D Ribose  (cytosol)
   Genes: rihC [b0030]

28. purine nucleoside phosphorylase Inosine (PUNP5), EC 2.4.2.1
   Inosine + Phosphate <-> Hypoxanthine + alpha D Ribose 1 phosphate  (cytosol)
   Genes: xapA [b2407] or deoD [b4384]

29. purine nucleoside phosphorylase Guanosine (PUNP3), EC 2.4.2.1
   Guanosine + Phosphate <-> Guanine + alpha D Ribose 1 phosphate  (cytosol)
   Genes: xapA [b2407] or deoD [b4384]

30. guanine deaminase (GUAD), EC 3.5.4.3
   Guanine + H + H2O -> Ammonium + Xanthine  (cytosol)
   Genes: guaD [b2883]

31. xanthine dehydrogenase (XAND), EC 1.1.1.204
   H2O + NAD+ + Xanthine -> H + Nicotinamide adenine dinucleotide reduced + Urate  (cytosol)
   Genes: xdhA [b2866] and xdhB [b2867] and xdhC [b2868]

32. xanthine phosphoribosyltransferase (XPPT), EC 2.4.2.22
   5 Phospho alpha D ribose 1 diphosphate + Xanthine -> Diphosphate + Xanthosine 5 phosphate  (cytosol)
   Genes: gpt [b0238]

33. 5 nucleotidase XMP (NTD10), EC 3.1.3.5
   H2O + Xanthosine 5 phosphate -> Phosphate + Xanthosine  (cytosol)
   Genes: umpG [b2744]

34. Xanthosine hydrolase (XTSNH), EC 3.2.2.8
   H2O + Xanthosine -> D Ribose + Xanthine  (cytosol)
   Genes: rihC [b0030]

35. guanine phosphoribosyltransferase (GUAPRT), EC 2.4.2.8
   Guanine + 5 Phospho alpha D ribose 1 diphosphate -> GMP + Diphosphate  (cytosol)
   Genes: gpt [b0238] or hpt [b0125]

36. guanylate kinase GMPATP (GK1), EC 2.7.4.8
   ATP + GMP <-> ADP + GDP  (cytosol)
   Genes: gmk [b3648]

37. 5 nucleotidase GMP (NTD9), EC 3.1.3.5
   GMP + H2O -> Guanosine + Phosphate  (cytosol)
   Genes: umpG [b2744]

38. guanosine kinase (GSNK), EC 2.7.1.73
   ATP + Guanosine -> ADP + GMP + H  (cytosol)
   Genes: gsk [b0477]

39. pyrimidine nucleoside phosphorylase uracil (PYNP2r), EC 2.4.2.2
   Phosphate + Uridine <-> alpha D Ribose 1 phosphate + Uracil  (cytosol)
   Genes: udp [b3831]

40. uracil phosphoribosyltransferase (UPPRT), EC 2.4.2.9
   5 Phospho alpha D ribose 1 diphosphate + Uracil -> Diphosphate + UMP  (cytosol)
   Genes: upp [b2498]

41. 5 nucleotidase UMP (NTD2), EC 3.1.3.5
   H2O + UMP -> Phosphate + Uridine  (cytosol)
   Genes: yjjG [b4374] or umpG [b2744]

42. uridine kinase GTPUridine (URIK2), EC 2.7.1.48
   GTP + Uridine -> GDP + H + UMP  (cytosol)
   Genes: udk [b2066]

43. UMP kinase (UMPK), EC 2.7.4.14
   ATP + UMP <-> ADP + UDP  (cytosol)
   Genes: cmk [b0910] or pyrH [b0171]

44. insosine kinase (INSK), EC 2.7.1.73
   ATP + Inosine -> ADP + H + IMP  (cytosol)
   Genes: gsk [b0477]

45. Ap4A hydrolase (AP4AH), EC 3.6.1.41
   P1 P4 Bis 5 adenosyl tetraphosphate + H2O -> 2 ADP + 2 H  (cytosol)
   Genes: apaH [b0049]

46. Ap5A hydrolase (AP5AH), EC 3.6.1.61
   P1 P5 Bis 5 adenosyl pentaphosphate + H2O -> ADP + ATP + 2 H  (cytosol)
   Genes: apaH [b0049]

47. ATP amine hydrolysis spontaneous (ATPHs), EC 3.5.4.17, 3.5.4.18
   ATP + H + H2O -> ITP + Ammonium  (cytosol)
   Genes: none (spontaneous)

48. adentylate kinase ITP (ADK4)
   AMP + ITP <-> ADP + IDP  (cytosol)
   Genes: adk [b0474]

49. nucleoside triphosphatase ITP (NTP10), EC 3.6.1.15
   H2O + ITP -> H + IDP + Phosphate  (cytosol)
   Genes: yjjX [b4394] or rsgA [b4161]

50. Nucleoside triphosphate pyrophosphorylase itp (NTPP9), EC 3.6.1.19
   H2O + ITP -> H + IMP + Diphosphate  (cytosol)
   Genes: rdgB [b2954]

51. CMP nucleosidase (CMPN), EC 3.2.2.10
   CMP + H2O -> Cytosine + alpha D Ribose 5 phosphate  (cytosol)

52. Cytosine deaminase (CSND), EC 3.5.4.1
   Cytosine + H + H2O -> Ammonium + Uracil  (cytosol)
   Genes: codA [b0337]

53. cytidylate kinase CMP (CYTK1), EC 2.7.4.14
   ATP + CMP <-> ADP + CDP  (cytosol)
   Genes: cmk [b0910]

54. nucleoside diphosphate kinase ATPCDP (NDPK3), EC 2.7.4.6
   ATP + CDP <-> ADP + CTP  (cytosol)
   Genes: adk [b0474] or ndk [b2518]

55. nucleoside triphosphatase CTP (NTP5), EC 3.6.1.15
   CTP + H2O -> CDP + H + Phosphate  (cytosol)
   Genes: rsgA [b4161]

56. ribonucleoside diphosphate reductase CDP (RNDR3), EC 1.17.4.1
   CDP + Reduced thioredoxin -> dCDP + H2O + Oxidized thioredoxin  (cytosol)
   Genes: ((nrdA [b2234] and nrdB [b2235]) and trxC [b2582]) or ((nrdA [b2234] and nrdB [b2235]) and trxA [b3781])

57. cytidylate kinase dCMP (CYTK2), EC 2.7.4.14
   ATP + dCMP <-> ADP + dCDP  (cytosol)
   Genes: cmk [b0910]

58. nucleoside diphosphate kinase ATPdCDP (NDPK7), EC 2.7.4.6
   ATP + dCDP <-> ADP + dCTP  (cytosol)
   Genes: ndk [b2518] or adk [b0474]

59. dCTP deaminase (DCTPD), EC 3.5.4.13
   dCTP + H + H2O -> dUTP + Ammonium  (cytosol)
   Genes: dcd [b2065]

60. dUTP diphosphatase (DUTPDP), EC 3.6.1.23
   dUTP + H2O -> dUMP + H + Diphosphate  (cytosol)
   Genes: nudI [b2251] or dut [b3640]

61. 5 nucleotidase dUMP (NTD1), EC 3.1.3.5
   dUMP + H2O -> Deoxyuridine + Phosphate  (cytosol)
   Genes: yfbR [b2291] or umpG [b2744] or yjjG [b4374]

62. deoxyuridine kinase ATPDeoxyuridine (DURIK1), EC 2.7.1.145, 2.7.1.21
   ATP + Deoxyuridine -> ADP + dUMP + H  (cytosol)
   Genes: tdk [b1238]

63. thymidylate synthase (TMDS), EC 2.1.1.45
   dUMP + 5 10 Methylenetetrahydrofolate -> 7 8 Dihydrofolate + dTMP  (cytosol)
   Genes: thyA [b2827]

64. dTMP kinase (DTMPK), EC 2.7.4.9
   ATP + dTMP <-> ADP + dTDP  (cytosol)
   Genes: tmk [b1098]

65. nucleoside diphosphate kinase ATPdTDP (NDPK4), EC 2.7.4.6
   ATP + dTDP <-> ADP + dTTP  (cytosol)
   Genes: ndk [b2518] or adk [b0474]

66. Nucleoside triphosphate pyrophosphorylase dttp (NTPP7), EC 3.6.1.19, 3.6.1.9
   dTTP + H2O -> dTMP + H + Diphosphate  (cytosol)
   Genes: nudI [b2251] or mazG [b2781]

67. 5 nucleotidase dTMP (NTD5), EC 3.1.3.5
   dTMP + H2O -> Phosphate + Thymidine  (cytosol)
   Genes: yfbR [b2291] or umpG [b2744] or yjjG [b4374]

68. thymidine kinase ATPthymidine (TMDK1), EC 2.7.1.21
   ATP + Thymidine -> ADP + dTMP + H  (cytosol)
   Genes: tdk [b1238]

69. uridylate kinase dUMP (URIDK2r), EC 2.7.4.13, 2.7.4.4, 2.7.4.9
   ATP + dUMP <-> ADP + dUDP  (cytosol)
   Genes: pyrH [b0171]

70. nucleoside diphosphate kinase ATPdUDP (NDPK6), EC 2.7.4.6
   ATP + dUDP <-> ADP + dUTP  (cytosol)
   Genes: adk [b0474] or ndk [b2518]

71. Nucleoside triphosphate pyrophosphorylase dctp (NTPP3), EC 3.6.1.12, 3.6.1.65, 3.6.1.9
   dCTP + H2O -> dCMP + H + Diphosphate  (cytosol)
   Genes: mazG [b2781] or nudI [b2251] or nudG [b1759]

72. 5 nucleotidase dCMP (NTD3), EC 3.1.3.5
   dCMP + H2O -> Deoxycytidine + Phosphate  (cytosol)
   Genes: umpG [b2744] or yfbR [b2291]

73. deoxycytidine deaminase (DCYTD), EC 3.5.4.14
   Deoxycytidine + H + H2O -> Deoxyuridine + Ammonium  (cytosol)
   Genes: cdd [b2143]

74. ribonucleoside diphosphate reductase CDP glutaredoxin (RNDR3b)
   CDP + glutaredoxin reduced -> dCDP + glutaredoxin oxidized + H2O  (cytosol)
   Genes: (grxD [b1654] and (nrdE [b2675] and nrdF [b2676])) or (grxB [b1064] and (nrdE [b2675] and nrdF [b2676])) or (grxA [b0849] and (nrdE [b2675] and nrdF [b2676])) or (grxC [b3610] and (nrdE [b2675] and nrdF [b2676]))

75. Nucleoside triphosphate pyrophosphorylase ctp (NTPP4), EC 3.6.1.65, 3.6.1.8, 3.6.1.9
   CTP + H2O -> CMP + H + Diphosphate  (cytosol)
   Genes: mazG [b2781] or nudG [b1759]

76. ribonucleoside triphosphate reductase CTP flavodoxin (RNTR3c)
   CTP + flavodoxin reduced -> dCTP + flavodoxin oxidized + H2O  (cytosol)
   Genes: (fldB [b2895] and nrdD [b4238]) or (fldA [b0684] and fpr [b3924] and nrdD [b4238] and nrdG [b4237]) or (fldA [b0684] and nrdD [b4238]) or (fldB [b2895] and fpr [b3924] and nrdD [b4238] and nrdG [b4237])

77. Gp4G hydrolase (GP4GH)
   P1 P4 Bis 5 guanosyl tetraphosphate + H2O -> 2 GDP + 2 H  (cytosol)
   Genes: apaH [b0049]

78. GTP amine hydrolysis spontaneous (GTPHs)
   GTP + H + H2O -> Ammonium + XTP  (cytosol)
   Genes: none (spontaneous)

79. nucleoside triphosphatase XTP (NTP12), EC 3.6.1.15
   H2O + XTP -> H + Phosphate + XDP  (cytosol)
   Genes: yjjX [b4394]

80. Nucleoside triphosphate pyrophosphorylase xtp (NTPP11), EC 3.6.1.19
   H2O + XTP -> H + Diphosphate + Xanthosine 5 phosphate  (cytosol)
   Genes: rdgB [b2954]

81. nucleoside diphosphate kinase ATPGDP (NDPK1), EC 2.7.4.6
   ATP + GDP <-> ADP + GTP  (cytosol)
   Genes: adk [b0474] or ndk [b2518]

82. nucleoside diphosphate kinase ATPUDP (NDPK2), EC 2.7.4.6
   ATP + UDP <-> ADP + UTP  (cytosol)
   Genes: adk [b0474] or ndk [b2518]

83. Nucleoside triphosphate pyrophosphorylase utp (NTPP8), EC 3.6.1.8, 3.6.1.9
   H2O + UTP -> H + Diphosphate + UMP  (cytosol)
   Genes: mazG [b2781]

84. ribonucleoside triphosphate reductase UTP flavodoxin (RNTR4c)
   flavodoxin reduced + UTP -> dUTP + flavodoxin oxidized + H2O  (cytosol)
   Genes: (fldA [b0684] and fpr [b3924] and nrdD [b4238] and nrdG [b4237]) or (fldB [b2895] and nrdD [b4238]) or (fldA [b0684] and nrdD [b4238]) or (fldB [b2895] and fpr [b3924] and nrdD [b4238] and nrdG [b4237])

85. nicotinate nucleotide adenylyltransferase (NNATr), EC 2.7.7.18
   ATP + H + Nicotinate D ribonucleotide <-> Deamino NAD + Diphosphate  (cytosol)
   Genes: nadD [b0639]

86. 5 nucleotidase XMP (NTD10pp), EC 3.1.3.5
   H2O + Xanthosine 5 phosphate -> Phosphate + Xanthosine  (periplasm)
   Genes: ushA [b0480] or aphA [b4055]

87. 5 nucleotidase IMP (NTD11pp), EC 3.1.3.5
   H2O + IMP -> Inosine + Phosphate  (periplasm)
   Genes: aphA [b4055] or ushA [b0480]

88. 5 nucleotidase dIMP periplasm (NTD12pp), EC 3.1.3.5
   dIMP + H2O -> Deoxyinosine + Phosphate  (periplasm)
   Genes: ushA [b0480] or aphA [b4055]

89. 5 nucleotidase dUMP (NTD1pp), EC 3.1.3.5
   dUMP + H2O -> Deoxyuridine + Phosphate  (periplasm)
   Genes: ushA [b0480] or aphA [b4055]

90. 5 nucleotidase UMP (NTD2pp), EC 3.1.3.5
   H2O + UMP -> Phosphate + Uridine  (periplasm)
   Genes: aphA [b4055] or ushA [b0480]

91. 5 nucleotidase dCMP (NTD3pp), EC 3.1.3.5
   dCMP + H2O -> Deoxycytidine + Phosphate  (periplasm)
   Genes: ushA [b0480] or aphA [b4055]

92. 5 nucleotidase CMP (NTD4), EC 3.1.3.5
   CMP + H2O -> Cytidine + Phosphate  (cytosol)
   Genes: umpG [b2744]

93. cytidine deaminase (CYTD), EC 3.5.4.5
   Cytidine + H + H2O -> Ammonium + Uridine  (cytosol)
   Genes: cdd [b2143]

94. cytidine kinase GTP (CYTDK2), EC 2.7.1.213, 2.7.1.48
   Cytidine + GTP -> CMP + GDP + H  (cytosol)
   Genes: udk [b2066]

95. 5 nucleotidase CMP (NTD4pp), EC 3.1.3.5
   CMP + H2O -> Cytidine + Phosphate  (periplasm)
   Genes: aphA [b4055] or ushA [b0480]

96. 5 nucleotidase dTMP (NTD5pp), EC 3.1.3.5
   dTMP + H2O -> Phosphate + Thymidine  (periplasm)
   Genes: ushA [b0480] or aphA [b4055]

97. 5 nucleotidase dAMP (NTD6pp), EC 3.1.3.5
   dAMP + H2O -> Deoxyadenosine + Phosphate  (periplasm)
   Genes: aphA [b4055] or ushA [b0480]

98. 5 nucleotidase AMP (NTD7), EC 3.1.3.5
   AMP + H2O -> Adenosine + Phosphate  (cytosol)
   Genes: umpG [b2744]

99. Adenosine deaminase (ADA), EC 3.5.4.4
   Adenosine + H + H2O -> Inosine + Ammonium  (cytosol)
   Genes: add [b1623]

100. adenosine kinase (ADNK1), EC 2.7.1.20
   Adenosine + ATP -> ADP + AMP + H  (cytosol)
   Genes: adk [b0474]

101. 5 nucleotidase AMP (NTD7pp), EC 3.1.3.5
   AMP + H2O -> Adenosine + Phosphate  (periplasm)
   Genes: ushA [b0480] or aphA [b4055]

102. 5 nucleotidase dGMP (NTD8pp), EC 3.1.3.5
   dGMP + H2O -> Deoxyguanosine + Phosphate  (periplasm)
   Genes: ushA [b0480] or aphA [b4055]

103. 5 nucleotidase GMP (NTD9pp), EC 3.1.3.5
   GMP + H2O -> Guanosine + Phosphate  (periplasm)
   Genes: aphA [b4055] or ushA [b0480]

104. nucleoside triphosphatase ATP (NTP1), EC 3.6.1.15
   ATP + H2O -> ADP + H + Phosphate  (cytosol)
   Genes: hscC [b0650] or rsgA [b4161]

105. nucleoside triphosphatase GTP (NTP3), EC 3.6.1.15
   GTP + H2O -> GDP + H + Phosphate  (cytosol)
   Genes: rsgA [b4161]

106. nucleoside triphosphatase GTP periplasm (NTP3pp), EC 3.6.1.15
   GTP + H2O -> GDP + H + Phosphate  (periplasm)
   Genes: appA [b0980]

107. Nucleoside triphosphate pyrophosphorylase gtp (NTPP2), EC 3.6.1.-, 3.6.1.8, 3.6.1.9
   GTP + H2O -> GMP + H + Diphosphate  (cytosol)
   Genes: mutT [b0099] or mazG [b2781]

108. Nucleoside triphosphate pyrophosphorylase atp (NTPP6), EC 3.6.1.8, 3.6.1.9
   ATP + H2O -> AMP + H + Diphosphate  (cytosol)
   Genes: mazG [b2781]

109. Nucleoside triphosphate tripolyhydrolase (NTPTP2), EC 3.1.5.1
   GTP + H2O -> Guanosine + Inorganic triphosphate  (cytosol)
   Genes: dgt [b0160]

110. ribonucleoside diphosphate reductase ADP (RNDR1), EC 1.17.4.1
   ADP + Reduced thioredoxin -> dADP + H2O + Oxidized thioredoxin  (cytosol)
   Genes: ((nrdA [b2234] and nrdB [b2235]) and trxA [b3781]) or ((nrdA [b2234] and nrdB [b2235]) and trxC [b2582])

111. deoxyadenylate kinase (DADK), EC 2.7.4.11
   ATP + dAMP <-> ADP + dADP  (cytosol)
   Genes: adk [b0474]

112. nucleoside diphosphate kinase ATPdADP (NDPK8), EC 2.7.4.6
   ATP + dADP <-> ADP + dATP  (cytosol)
   Genes: ndk [b2518] or adk [b0474]

113. dATP amine hydrolysis spontaneous (DATPHs)
   dATP + H + H2O -> dITP + Ammonium  (cytosol)
   Genes: none (spontaneous)

114. nucleoside triphosphatase dITP (NTP11), EC 3.6.1.15
   dITP + H2O -> dIDP + H + Phosphate  (cytosol)
   Genes: yjjX [b4394]

115. Nucleoside triphosphate pyrophosphorylase ditp (NTPP10), EC 3.6.1.19
   dITP + H2O -> dIMP + H + Diphosphate  (cytosol)
   Genes: rdgB [b2954]

116. 5 nucleotidase dIMP (NTD12), EC 3.1.3.5
   dIMP + H2O -> Deoxyinosine + Phosphate  (cytosol)
   Genes: yfbR [b2291] or umpG [b2744]

117. Nucleoside triphosphate pyrophosphorylase datp (NTPP5), EC 3.6.1.19, 3.6.1.9
   dATP + H2O -> dAMP + H + Diphosphate  (cytosol)
   Genes: mazG [b2781] or nudB [b1865]

118. 5 nucleotidase dAMP (NTD6), EC 3.1.3.5
   dAMP + H2O -> Deoxyadenosine + Phosphate  (cytosol)
   Genes: yfbR [b2291] or umpG [b2744]

119. Deoxyadenosine deaminase (DADA), EC 3.5.4.4
   Deoxyadenosine + H + H2O -> Deoxyinosine + Ammonium  (cytosol)
   Genes: add [b1623]

120. ribonucleoside diphosphate reductase ADP glutaredoxin (RNDR1b)
   ADP + glutaredoxin reduced -> dADP + glutaredoxin oxidized + H2O  (cytosol)
   Genes: (grxD [b1654] and (nrdE [b2675] and nrdF [b2676])) or (grxA [b0849] and (nrdE [b2675] and nrdF [b2676])) or (grxB [b1064] and (nrdE [b2675] and nrdF [b2676])) or (grxC [b3610] and (nrdE [b2675] and nrdF [b2676]))

121. ribonucleoside diphosphate reductase GDP (RNDR2), EC 1.17.4.1
   GDP + Reduced thioredoxin -> dGDP + H2O + Oxidized thioredoxin  (cytosol)
   Genes: ((nrdA [b2234] and nrdB [b2235]) and trxC [b2582]) or ((nrdA [b2234] and nrdB [b2235]) and trxA [b3781])

122. deoxyguanylate kinase dGMPATP (DGK1), EC 2.7.4.8
   ATP + dGMP <-> ADP + dGDP  (cytosol)
   Genes: gmk [b3648]

123. nucleoside diphosphate kinase ATPdGDP (NDPK5), EC 2.7.4.6
   ATP + dGDP <-> ADP + dGTP  (cytosol)
   Genes: ndk [b2518] or adk [b0474]

124. Nucleoside triphosphate pyrophosphorylase dgtp (NTPP1), EC 3.6.1.-, 3.6.1.19, 3.6.1.9
   dGTP + H2O -> dGMP + H + Diphosphate  (cytosol)
   Genes: mazG [b2781] or mutT [b0099]

125. 5 nucleotidase dGMP (NTD8), EC 3.1.3.5
   dGMP + H2O -> Deoxyguanosine + Phosphate  (cytosol)
   Genes: yfbR [b2291] or umpG [b2744]

126. Nucleoside triphosphate tripolyhydrolase (NTPTP1), EC 3.1.5.1
   dGTP + H2O -> Deoxyguanosine + Inorganic triphosphate  (cytosol)
   Genes: dgt [b0160]

127. ribonucleoside diphosphate reductase GDP glutaredoxin (RNDR2b)
   GDP + glutaredoxin reduced -> dGDP + glutaredoxin oxidized + H2O  (cytosol)
   Genes: (grxC [b3610] and (nrdE [b2675] and nrdF [b2676])) or (grxB [b1064] and (nrdE [b2675] and nrdF [b2676])) or (grxD [b1654] and (nrdE [b2675] and nrdF [b2676])) or (grxA [b0849] and (nrdE [b2675] and nrdF [b2676]))

128. ribonucleoside diphosphate reductase UDP (RNDR4), EC 1.17.4.1
   Reduced thioredoxin + UDP -> dUDP + H2O + Oxidized thioredoxin  (cytosol)
   Genes: ((nrdA [b2234] and nrdB [b2235]) and trxC [b2582]) or ((nrdA [b2234] and nrdB [b2235]) and trxA [b3781])

129. ribonucleoside diphosphate reductase UDP glutaredoxin (RNDR4b)
   glutaredoxin reduced + UDP -> dUDP + glutaredoxin oxidized + H2O  (cytosol)
   Genes: (grxB [b1064] and (nrdE [b2675] and nrdF [b2676])) or (grxC [b3610] and (nrdE [b2675] and nrdF [b2676])) or (grxD [b1654] and (nrdE [b2675] and nrdF [b2676])) or (grxA [b0849] and (nrdE [b2675] and nrdF [b2676]))

130. ribonucleoside triphosphate reductase ATP flavodoxin (RNTR1c)
   ATP + flavodoxin reduced -> dATP + flavodoxin oxidized + H2O  (cytosol)
   Genes: (fldB [b2895] and fpr [b3924] and nrdD [b4238] and nrdG [b4237]) or (fldB [b2895] and nrdD [b4238]) or (fldA [b0684] and nrdD [b4238]) or (fldA [b0684] and fpr [b3924] and nrdD [b4238] and nrdG [b4237])

131. ribonucleoside triphosphate reductase GTP flavodoxin (RNTR2c)
   flavodoxin reduced + GTP -> dGTP + flavodoxin oxidized + H2O  (cytosol)
   Genes: (fldA [b0684] and nrdD [b4238]) or (fldB [b2895] and nrdD [b4238]) or (fldB [b2895] and fpr [b3924] and nrdD [b4238] and nrdG [b4237]) or (fldA [b0684] and fpr [b3924] and nrdD [b4238] and nrdG [b4237])

Genes: cpdB, add, adeD, adk, cyaA, nudE, apt, amn, apaH, codA, cdd, udk, cmk, dcd, gmk, tmk, tdk, deoA, deoD, nudI, dut, gsk, guaD, gpt, hpt, xdhA, xdhB, xdhC, rihC, ndk, nadD, yfbR, umpG, yjjG, ushA, aphA, hscC, rsgA, yjjX, appA, mazG, mutT, rdgB, nudG, nudB, dgt, dosP, xapA, udp, nrdA, nrdB, trxA, trxC, grxD, nrdE, nrdF, grxA, grxB, grxC, fldB, fpr, nrdD, nrdG, fldA, thyA, pyrH, upp